Reaction: H2O + gamma-Methyl-alpha-ketoglutarate <-> Methanol + 2-Oxoglutarate (SABIO-RK)

Rattus norvegicus: omega-amidase (EC 3.5.1.3).
  gamma-Methyl-alpha-ketoglutarate + H2O => Methanol + 2-Oxoglutarate; rate law Michaelis-Menten; pH 8, 30 °C; Vmax 0.0003833 mol s^-1 g^-1, Km(gamma-Methyl-alpha-ketoglutarate) 3e-05 M